(4-benzylpiperazin-1-yl)acetic acid (3-allyl-2-hydroxybenzylidene)hydrazine
Homo sapiens, Comparative Toxicogenomics Database, MeSH C514579

Interactions in context:
- (4-benzylpiperazin-1-yl)acetic acid (3-allyl-2-hydroxybenzylidene)hydrazine results in increased activity of and results in increased cleavage of CASP3 protein (PMID 27488460)

Effects on cell and tissue processes:
- (4-benzylpiperazin-1-yl)acetic acid (3-allyl-2-hydroxybenzylidene)hydrazine results in increased cell death, in Colon, Cell Line, Tumor (PMID 27488460)
- (4-benzylpiperazin-1-yl)acetic acid (3-allyl-2-hydroxybenzylidene)hydrazine results in increased cell death, in K562 Cells (PMID 27488460)
